SynGO synapse annotation of Iqsec1
Organism: Mus musculus
Type: Gene Ontology causal activity model
Rationale: GEP100/BRAG2/IQSEC1 is a guanine nucleotide exchange factor for Arf6 at excitatory postsynapses. BRAG2 interacts with AMPA receptors (Fig. 1) and can be co-immunoprecipitated with GluA2 from neurons (Fig. 1E). Subcellular fractionation demonstrates an enrichment of BRAG2 in the PSD fractions, similarly to PSD-95 (Fig. 2B, C). BRAG2 mediated activation of Arf6 is necessary for the internalization of AMPA receptors during chemical (mGluR-mediated; Fig.6, 7) and electrical (NMDAR-mediated; Fig.8) LTD at Schaffer Collateral CA3-CA1 synapses in acute hippocampal brain slices. Knock-down using BRAG2-RNAi and Knock-out (KO) using Cre-infected conditional BRAG2 KO mice prevents the expression of LTD. In summary, BRAG2 is essential for the expression of hippocampal LTD, which is mediated by the endocytosis of AMPA receptors. The specificity of the BRAG2 antibody was demonstrated by Western Blot using KD and KO controls (Fig. S3 and S4). 3/7/2017 Pim Fig.3 interaction of Brag2 with the AMPAR subunit regulats its GEF activity towards Arf6. Fig.5 "BRAG2 Mediates mGluR-Induced Arf6 Activation" Fig.7 "BRAG2-Mediated Arf6 Activation Is an Essential Step in mGluR-Induced AMPAR Internalization". Experimental description: Lentiviral stock was injected into the hippocampus of 3-week-old mice (Dittgen et al., 2004).
Gene products: Iqsec1

Annotated activities:
1. activity of Iqsec1 [PMID 20547133]
   part of: regulation of postsynaptic neurotransmitter receptor internalization (occurs in Schaffer collateral - CA1 synapse) [PMID 20547133]